# ITGAX
Organism: Homo sapiens
Protein name: Integrin alpha-X

Ligands in cell-cell communication lists:
C3 (Complement C3): listed by CellTalkDB, ConnectomeDB2025, HPMR (via LIANA), LIANA consensus, LRdb, NicheNet v1, NicheNet v2, OmniPath ligrecextra, Ramilowski 2015, Raredon 2019, connectomeDB2020, iTALK; secreted ligand; literature supported; stimulation; Complement; PMID 16857732, 4062888, 7512600, 12554829, 7679388
FGA (Fibrinogen alpha chain): listed by CellTalkDB, Cellinker (via LIANA), ConnectomeDB2025, LIANA consensus, LRdb, NicheNet v1, NicheNet v2, OmniPath ligrecextra, Ramilowski 2015, connectomeDB2020, iTALK; secreted ligand; literature supported; stimulation; PMID 4062888, 11588042, 1671533, 7679388
ICAM1 (Intercellular adhesion molecule 1): listed by CellTalkDB, ConnectomeDB2025, LRdb, NicheNet v1, NicheNet v2, OmniPath ligrecextra, Ramilowski 2015, Raredon 2019, connectomeDB2020, iTALK; plasma membrane ligand; literature supported; stimulation; Cell-cell adhesion; PMID 4062888, 30383833, 16252253, 7679388
FCER2 (Low affinity immunoglobulin epsilon Fc receptor): listed by ConnectomeDB2025, NicheNet v2; PMID 7621072
THY1 (Thy-1 membrane glycoprotein): listed by ConnectomeDB2025, NicheNet v2; PMID 15850796
Calcium: listed by MetaLinksDB; metabolite binding; score 800
Chloride ion: listed by MetaLinksDB; metabolite binding; score 850
D-Mannose: listed by MetaLinksDB; metabolite binding; score 800
ICAM4 (Intercellular adhesion molecule 4): listed by ConnectomeDB2025; PMID 16985175
ITGB1 (Integrin beta-1): listed by NicheNet v1; predicted
ITGB2 (Integrin beta-2): listed by NicheNet v1; predicted
JAM3 (Junctional adhesion molecule C): listed by NicheNet v1; predicted
MET (Hepatocyte growth factor receptor): listed by Cellinker (via LIANA)
Sodium: listed by MetaLinksDB; metabolite binding; score 822
TNC (Tenascin): listed by NicheNet v1; predicted